Relations of Homo sapiens CALR in Comparative Toxicogenomics Database, through Pathway Commons
Pathway Commons computed the links between genes from records about chemicals. Many just mean that two genes share a chemical or a treatment in the cited papers.

CALR changes the state of NOS1.
CALR has its expression controlled by CEBPA [PMID 32623605]; CEBPB [PMID 30482226]; FGF2 [PMID 37664457]; NAT10 [PMID 35877022]; TGFB1 [PMID 20864298].
CALR has its state changed by ATOX1 [PMID 15359738, 32278528]; ATP7A [PMID 11350187, 14985339, 15359738, 15467011, 15923132, 21336677 and 5 more]; ATP7B [PMID 15359738, 16549536, 24368744, 24522273, 32278528]; CLDN3 [PMID 15359738, 23053666]; CLDN4 [PMID 15359738, 23053666]; MTHFR [PMID 15359738, 24583748]; OGA; SCO1 [PMID 15359738, 21563821]; SCO2 [PMID 15359738, 21563821, 23345593]; SELENBP1 [PMID 15359738, 23720494]; SLC31A1 [PMID 15359738, 25594011, 32278528]; SLC31A2 [PMID 15359738, 24522273]; SMIM1 [PMID 15359738, 23720494].
CALR is affected by (Z)-3-butylidenephthalide [PMID 23770345]; 17beta-estradiol [PMID 19460863]; 2,3-dimethoxynaphthalene-1,4-dione [PMID 17547211]; 2,4-dibromophenyl 2,4,6-tribromophenyl ether [PMID 31675489]; 4,4'-sulfonyldiphenol [PMID 34186270]; 4-hydroxyphenyl retinamide [PMID 17353921]; 4-methylumbelliferyl acetate [PMID 20188080]; 5-chloro-7-iodoquinolin-8-ol [PMID 36396104]; 7,8-diacetoxy-4-methylcoumarin [PMID 20188080, 24103856]; 8-Br-cAMP [PMID 22079614]; Aflatoxin B2 alpha [PMID 30157460]; Arsenic Trioxide [PMID 20458559, 25107562]; Bisphenol B [PMID 34186270]; Copper; Cuprizon [PMID 34122009]; FREE Fe [PMID 11500943]; Iron [PMID 11500943]; L-BMAA [PMID 29098664]; L-serine [PMID 29098664]; N(alpha)-methyl-L-tryptophan [PMID 31054353]; Nicotine [PMID 16949557]; Nonidet P-40 [PMID 26552463]; Resveratrol [PMID 12002526, 24802182, 25107562]; Selenium [PMID 19244175]; Vitamin E [PMID 19244175].
CALR is affected by acrolein [PMID 32699268, 32845096]; aflatoxin B1 [PMID 28458013, 30157460]; alpha-pinene [PMID 32699268]; amiodarone [PMID 36586010]; ampicillin [PMID 21632981]; antimonite [PMID 32076005]; arsenite(3-) [PMID 32076005]; avobenzone [PMID 31016361]; azoxystrobin [PMID 33512557]; benzo[a]pyrene diol epoxide I [PMID 19150397]; bisphenol A [PMID 21786754, 25181051, 25619500, 28273538, 30903817, 31601247 and 4 more]; bisphenol F [PMID 34186270]; boric acid [PMID 27587023]; bortezomib [PMID 30482226]; cadmium atom [PMID 21694771, 24084258]; cadmium dichloride [PMID 23513694, 26472689, 30796460]; chloropicrin [PMID 26352163]; chloroquine [PMID 30482226]; chromium atom [PMID 17547211]; chromones [PMID 20188080]; cisplatin [PMID 18246545, 27594783]; clozapine [PMID 34122009]; cobalt dichloride [PMID 19320972, 19376846]; copper(II) oxide [PMID 25470785]; copper(II) sulfate [PMID 19549813].
CALR is affected by cyclosporin A [PMID 18172885, 22147139, 25270620]; decabromodiphenyl ether [PMID 31675489]; deguelin [PMID 33512557]; diallyl trisulfide [PMID 19550292]; diazinon [PMID 16758764]; dinophysistoxin 1 [PMID 28939011]; diuron [PMID 35967413]; doxorubicin [PMID 29385562, 29803840, 30261314, 30482226]; dutasteride [PMID 20564326]; ellagic acid [PMID 12002526]; enzyme inhibitor [PMID 23301498]; fenbuconazole [PMID 15942997]; fulvestrant [PMID 31601247]; hydrogen peroxide [PMID 21179406]; imidazopyrazole [PMID 30388846]; ivermectin [PMID 32959892]; nickel atom [PMID 24084258, 24768652, 25583101]; okadaic acid [PMID 28939011]; ozone [PMID 32699268, 32845096]; phorbol 13-acetate 12-myristate [PMID 19031421]; potassium dichromate [PMID 17547211]; progesterone [PMID 19460863]; retinoid [PMID 28886987]; rotenone [PMID 33512557, 36586010]; sodium arsenite [PMID 15899475, 28595984, 34032870].
CALR is affected by sunitinib [PMID 31533062]; tamoxifen [PMID 16202921]; tert-butyl hydroperoxide [PMID 15336504]; testosterone [PMID 20564326]; thapsigargin [PMID 17353921, 22378314, 27587023, 29453283, 35544339]; titanium dioxide [PMID 21439344]; triphenyltin analog [PMID 31634547]; tunicamycin [PMID 15049342, 15458575, 22001960, 22378314, 29453283, 33545341 and 1 more]; urethane [PMID 28818685]; valproic acid [PMID 21427059, 23179753, 32623605]; volatile organic compound [PMID 32699268]; vorinostat [PMID 20543569].
CALR is in a complex with CEBPB.